Pathway figure: The pathway of LysoPC16:0
Paper: Use of Plasma Metabolomics to Identify Diagnostic Biomarkers for Early Stage Epithelial Ovarian Cancer. Lijun Fan, et al. J Cancer. 2016;7(10):1265-1272. PMC4934035, F5
Text mining of the figure suggests these Homo sapiens genes: MAG, LPA, PC
